MNXR160726: Phosphatidylinositol-4-phosphate 5-kinase (20:5(5Z,8Z,11Z,14Z,17Z)/20:5(5Z,8Z,11Z,14Z,17Z))

Reaction: 1-Phosphatidyl-1D-myo-inositol 4,5-bisphosphate(20:5(5Z,8Z,11Z,14Z,17Z)/20:5(5Z,8Z,11Z,14Z,17Z)) (MNXM1093658) + ADP (MNXM40333) = 1-Phosphatidyl-1D-myo-inositol 4-phosphate(20:5(5Z,8Z,11Z,14Z,17Z)/20:5(5Z,8Z,11Z,14Z,17Z)) (MNXM1093676) + ATP (MNXM3)
Not balanced or not checked.
Compounds:
- 1-Phosphatidyl-1D-myo-inositol 4,5-bisphosphate(20:5(5Z,8Z,11Z,14Z,17Z)/20:5(5Z,8Z,11Z,14Z,17Z)) (MNXM1093658; biggM:pail45p205n3)
- ADP (MNXM40333; chebi:456216), C10H12N5O10P2, charge -3, SMILES NC1=NC=NC2=C1N=CN2[C@@H]1O[C@H](COP(=O)([O-])OP(=O)([O-])[O-])[C@@H](O)[C@H]1O
- 1-Phosphatidyl-1D-myo-inositol 4-phosphate(20:5(5Z,8Z,11Z,14Z,17Z)/20:5(5Z,8Z,11Z,14Z,17Z)) (MNXM1093676; biggM:pail4p205n3)
- ATP (MNXM3; chebi:30616), C10H12N5O13P3, charge -4, SMILES NC1=NC=NC2=C1N=CN2[C@@H]1O[C@H](COP(=O)([O-])OP(=O)([O-])OP(=O)([O-])[O-])[C@@H](O)[C@H]1O

The same reaction in each source database:
- BiGG PI4P5K_EPA_EPA_c (Phosphatidylinositol-4-phosphate 5-kinase (20:5(5Z,8Z,11Z,14Z,17Z)/20:5(5Z,8Z,11Z,14Z,17Z))): ADP C10H12N5O10P2 + H+ + 1-Phosphatidyl-1D-myo-inositol 4,5-bisphosphate(20:5(5Z,8Z,11Z,14Z,17Z)/20:5(5Z,8Z,11Z,14Z,17Z)) = ATP C10H12N5O13P3 + 1-Phosphatidyl-1D-myo-inositol 4-phosphate(20:5(5Z,8Z,11Z,14Z,17Z)/20:5(5Z,8Z,11Z,14Z,17Z))
